Organism: Bacteroides thetaiotaomicron (strain ATCC 29148 / DSM 2079 / JCM 5827 / CCUG 10774 / NCTC 10582 / VPI-5482 / E50)

Sub-pathway: D-xylulose 5-phosphate from L-arabinose (bacterial route)
Step 1 of 3: L-arabinose isomerase, gene araA (BT_0351), UniProt Q8AAW1, EC 5.3.1.4
  beta-L-arabinopyranose = L-ribulose [RHEA:14821]
  Cofactors: Mn(2+)
  Evidence for the pathway: by sequence model

Pathway: L-arabinose degradation via L-ribulose (carbohydrate degradation) in Bacteroides thetaiotaomicron (strain ATCC 29148 / DSM 2079 / JCM 5827 / CCUG 10774 / NCTC 10582 / VPI-5482 / E50).
